Anti-inflammatory roles of GFLs and their receptors following air pollution, allergy, bacteria or virus infections
Revisiting the Role of Neurotrophic Factors in Inflammation. Lucas Morel, et al. Cells. 2020 Apr;9(4):865. PMC7226825, F2

Overview of the anti-inflammatory roles of GFLs and their receptors following air pollution, allergy, bacteria or virus infections. Depending on the type of inflammation, the release of GFLs by epithelial, glial or dendritic cells will lead to the activation of immune cells expressing GFRα and Ret, located in blood and near gut, corneal, skin and lung epitheliums. The consequences of the GFLs stimulation in the gut will lead to the secretion of IL-22 by ILC3, the activation of the TGF-β1 pathway, the upregulation of the tight junction proteins such as ZO-1 in epithelial cells and the downregulation of caspase 3, the pro-inflammatory cytokines TNF-α and IL-1β and the MPO. In addition to the reduction of inflammatory cytokine secretion, GDNF contributes to the inhibition of the NF-κB signaling pathway by the corneal epithelial cells. In the lung environment, a decrease of IL-10 expressed by T cells or less release of IL-6 and TNF-α by the epithelial cells are observed. After allergic airway inflammation, the presence of NRTN will dampen the reaction through the downregulation of the Th2 cytokines. MPO: myeloperoxidase; DC: dendritic cells; B: B lymphocytes; NK: natural killer cells; ILC: innate lymphoid cells; HSC: hematopoietic stem cells; CD4: CD4+ helper T lymphocyte; CD8: CD8+ cytotoxic T lymphocyte.

Candidate Homo sapiens genes, from OCR of the figure and alias matching: AIR, IL6, TGFB1, IL10, IL22, IL4, IL16, CDA, MPO, ARTN, GDNF, NRTN, RET, GFRA1, GFRA2
